Regulon: SO3277 regulon
Organism: Shewanella loihica PV-4
Source: RegPrecise 3
Regulator type: Transcription factor
Regulation mode: repressor
Size: 3 genes in 2 operons
Method: comparative genomics reconstruction; positions are relative to the first gene's start codon
Biological process: Multidrug resistance
Regulator family: TetR
Regulator locus tag: Shew_1313
Regulog: SO3277 - Shewanellaceae

Regulated operons:
- SO3277. Sites: ACTAGACTTGTTAGTCTAAT at -98 (score 5.6); ACTGGACTGTCTAGTCTAGT at -70 (score 6.5). Genes: SO3277 (Shew_1313): Transcriptional regulator, TetR family.
- SO3278-SO3279. Sites: ACTAGACTAGACAGTCCAGT at -92 (score 6.5); ATTAGACTAACAAGTCTAGT at -64 (score 5.6). Genes: SO3278 (Shew_1312): RND family efflux transporter MFP subunit; SO3279 (Shew_1311): acriflavine/multidrug efflux protein, AcrB/AcrD/AcrF family.
